FANCI (Homo sapiens): relations recorded in Comparative Toxicogenomics Database
Pathway Commons computed the links between genes from records about chemicals. Many just mean that two genes share a chemical or a treatment in the cited papers.

FANCI has its expression controlled by ATM [PMID 37483094]; INS [PMID 28628672].
FANCI has its state changed by AQP7 [PMID 11972053, 32406909]; AQP9 [PMID 11972053, 19341753, 32406909]; AS3MT [PMID 28537708, 32406909]; CTSL [PMID 23968587, 32406909]; GSTO1 [PMID 16930657, 32406909]; OGA; PNP [PMID 12928150, 19248796, 32406909]; SLCO1B1 [PMID 16479312, 32406909].
FANCI is affected by 17beta-estradiol [PMID 16474171, 19167446]; 2,3,7,8-tetrachlorodibenzodioxine [PMID 21570461, 22574217]; 2-methylcholine [PMID 21179406]; 2-palmitoylglycerol [PMID 37199045]; 3-isobutyl-1-methyl-7H-xanthine [PMID 28628672]; 4,4'-sulfonyldiphenol [PMID 28628672]; Aflatoxin B2 alpha [PMID 30157460]; Dasatinib [PMID 20579391]; Enterolactone [PMID 19167446]; FR900359 [PMID 37730182]; Lasiocarpine [PMID 32234424]; N(alpha)-methyl-L-tryptophan [PMID 31054353]; N-Nitrosopyrrolidine [PMID 32234424]; Resveratrol [PMID 19167446, 23557933]; aflatoxin B1 [PMID 20106945]; all-trans-retinoic acid [PMID 33167477]; arsenite(3-) [PMID 32406909]; avobenzone [PMID 31016361]; azathioprine [PMID 22623647]; benzo[a]pyrene [PMID 20064835, 27901495, 32234424, 32417428]; benzo[a]pyrene diol epoxide I [PMID 26238291]; bisphenol A [PMID 16474171, 25181051, 29275510, 29458080, 32145629]; cadmium atom [PMID 21120746]; caffeine [PMID 35688186]; calcitriol [PMID 21592394].
FANCI is affected by cannabidiol [PMID 36519830]; carbamazepine [PMID 25979313]; cisplatin [PMID 27594783]; cobalt dichloride [PMID 19376846]; coumarin [PMID 35688186]; coumestrol [PMID 19167446]; curcumin [PMID 24124520]; cyclosporin A [PMID 20106945, 21632981, 25562108]; dexamethasone [PMID 28628672]; dicrotophos [PMID 28302478]; digitoxin [PMID 24124520]; digoxin [PMID 24124520]; dioxygen [PMID 26516004]; doxorubicin [PMID 29803840, 30031762]; enzyme inhibitor [PMID 23301498]; fragrance [PMID 24768652]; genistein [PMID 16474171, 29458080]; hydrogen peroxide [PMID 21179406]; indometacin [PMID 28628672]; ivermectin [PMID 32959892]; lead(0) [PMID 28903495]; lucanthone [PMID 21148553]; methyl methanesulfonate [PMID 23649840]; mitomycin C; ouabain [PMID 24124520].
FANCI is affected by palbociclib [PMID 22869556]; paracetamol [PMID 22230336]; phenethyl isothiocyanate [PMID 26678675]; piroxicam [PMID 21858171]; polychlorobiphenyl [PMID 16474171]; progesterone [PMID 18070364]; propanal [PMID 26079696]; quercetin [PMID 21632981]; ribonucleotide; sodium arsenite [PMID 29301061, 29361514]; sunitinib [PMID 31533062]; tert-butyl hydroperoxide [PMID 15336504]; testosterone [PMID 21592394]; thapsigargin [PMID 22378314]; urethane [PMID 28818685]; valproic acid [PMID 25979313]; vorinostat [PMID 27188386].
FANCI is in a complex with G3BP1.